Ortholog: pre-mRNA-processing factor 40
KEGG ortholog K12821
Symbol: PRPF40, PRP40

Pathways:
  Spliceosome (map03040)

Functional classification:
  KEGG Orthology (KO) > Brite Hierarchies > Protein families: genetic information processing > Spliceosome
  Spliceosome > Complex A > U1 snRNP components > U1 related factors
  Spliceosome > Complex B > U1 snRNP components > U1 related factors

Genes in model organisms:
  Homo sapiens (human): PRPF40B, PRPF40A
  Mus musculus (house mouse): Prpf40b, Prpf40a
  Drosophila melanogaster (fruit fly): Prp40
  Caenorhabditis elegans (nematode): prp-40
  Saccharomyces cerevisiae (budding yeast): PRP40
  Arabidopsis thaliana (thale cress): PRP40A, PRP40B
  Rattus norvegicus (rat): Prpf40a, Prpf40b
  Danio rerio (zebrafish): prpf40a
  Schizosaccharomyces pombe (fission yeast): prp40
  Oryza sativa japonica (Japanese rice): 4327802

References:
  Bai SW et al. Identification and characterization of a set of conserved and new regulators of cytoskeletal organization, cell morphology and migration. BMC Biol 9:54 (2011) doi:10.1186/1741-7007-9-54
  Murphy MW et al. The yeast splicing factor Prp40p contains functional leucine-rich nuclear export signals that are essential for splicing. Genetics 166:53-65 (2004) doi:10.1534/genetics.166.1.53
